Pathway: poly(ribitol phosphate) teichoic acid biosynthesis
Organism: Streptococcus pneumoniae (strain 70585)

Class: Cell wall biogenesis

Member: Ribitol-5-phosphate cytidylyltransferase, gene tarI (SP70585_1334), UniProt C1C7P9, EC 2.7.7.40
  D-ribitol 5-phosphate + CTP + H(+) = CDP-L-ribitol + diphosphate [RHEA:12456]
  Evidence for the pathway: by sequence model
